Pathway figure: The proposed biosynthetic pathway of HupA and classification of lycopodium alkaloids in H
Paper: Global transcriptome analysis of Huperzia serrata and identification of critical genes involved in the biosynthesis of huperzine A. Mengquan Yang, et al. BMC Genomics. 2017;18:245. PMC5361696, F1

Caption: The proposed biosynthetic pathway of HupA and classification of lycopodium alkaloids in H. serrata
